MNXR201266: reaction in the MetaNetX namespace

Reaction: 3beta,7beta-dihydroxyandrost-5-en-17-one (MNXM1369775) + NADP(+) (MNXM5) = 3beta-hydroxy-5-androstene-7,17-dione (MNXM1374881) + H(+) (MNXM1) + NADPH (MNXM738702)
Mass and charge balanced.
Compounds:
- 3beta,7beta-dihydroxyandrost-5-en-17-one (MNXM1369775; chebi:183368), C19H28O3, charge 0, SMILES C[C@]12CC[C@H](O)CC1=C[C@H](O)[C@@H]1[C@@H]2CC[C@]2(C)C(=O)CC[C@@H]12
- NADP(+) (MNXM5; chebi:58349), C21H25N7O17P3, charge -3, SMILES NC(=O)C1=CC=C[N+]([C@@H]2O[C@H](COP(=O)([O-])OP(=O)([O-])OC[C@H]3O[C@@H](N4C=NC5=C4N=CN=C5N)[C@H](OP(=O)([O-])[O-])[C@@H]3O)[C@@H](O)[C@H]2O)=C1
- 3beta-hydroxy-5-androstene-7,17-dione (MNXM1374881; chebi:183808), C19H26O3, charge 0, SMILES C[C@]12CC[C@H](O)CC1=CC(=O)[C@@H]1[C@@H]2CC[C@]2(C)C(=O)CC[C@@H]12
- H(+) (MNXM1; mnx:PROTON), H, charge 1, SMILES [H+]
- NADPH (MNXM738702; chebi:57783), C21H26N7O17P3, charge -4, SMILES NC(=O)C1=CN([C@@H]2O[C@H](COP(=O)([O-])OP(=O)([O-])OC[C@H]3O[C@@H](N4C=NC5=C4N=CN=C5N)[C@H](OP(=O)([O-])[O-])[C@@H]3O)[C@@H](O)[C@H]2O)C=CC1

The same reaction in each source database:
- Rhea 69452: 3beta-hydroxy-5-androstene-7,17-dione + NADPH + H(+) = 3beta,7beta-dihydroxyandrost-5-en-17-one + NADP(+)
